EC 1.1.1.271: GDP-L-fucose synthase (BRENDA)
Synonyms: fcl, FX protein, GDP-4-keto-6-D-deoxymannose epimerase-reductase, GDP-4-keto-6-deoxy-D-mannose epimerase-reductase, GDP-4-keto-6-deoxy-D-mannose epimerase/reductase, GDP-4-keto-6-deoxy-D-mannose-3,5-epimerase-4-reductase, GDP-4-keto-6-deoxy-D-mannose-3,5-epimerase/reductase, GDP-4-keto-6-deoxy-mannose-3,5-epimerase-4-reductase, GDP-4-keto-6-deoxymannose 3, 5-epimerase 4-reductase, GDP-4-keto-6-deoxymannose 3,5-epimerase 4-reductase, GDP-4-keto-6-deoxymannose 3,5-epimerase-4-reductase, GDP-4-keto-6-deoxymannose epimerase-reductase, GDP-4-keto-6-deoxymannose-3,5-epimerase-4-reductase, GDP-D-mannose-4,6-dehydratase, GDP-Fuc synthase, GDP-fucose synthase, GDP-fucose synthetase, GDP-fucose-synthesizing enzyme FX, GDP-keto-6-deoxymannose 3,5-epimerase/4-reductase, GDP-L-fucose synthetase, GDPFuc synthase, GER, GFS, GMER, guanosine diphosphofucose synthetase, P35B tumour rejection antigen, PF3D7_1014000, Red cell NADP(H)-binding protein, Transplantation antigen P35B, TSTA3, Tum-P35B antigen, wcaG
KEGG pathways: Amino sugar and nucleotide sugar metabolism; Fructose and mannose metabolism
MetaCyc pathways: GDP-L-fucose biosynthesis I (from GDP-D-mannose)

Protein in Escherichia coli: studied in [Mattila 2000, Menon 1999, Rizzi 1998, Rosano 2000]; fcl (P32055) [Lau 2008, Li 2017]
Natural substrates and products in Escherichia coli: GDP-4-dehydro-alpha-D-rhamnose + NADPH + H+ -> GDP-beta-L-fucose + NADP+ [Li 2017]
Substrates and products in Escherichia coli: GDP-4-keto-6-deoxy-D-mannose + NADPH -> GDP-6-deoxy-L-galactose + NADP+ [Mattila 2000]; GDP-4-dehydro-6-deoxy-alpha-D-mannose + NADH + H+ <=> GDP-beta-L-fucose + NAD+ [Menon 1999]; GDP-4-keto-6-deoxy-D-mannose + NADPH -> GDP-6-deoxy-L-galactose + NADP+ (catalyzes the stereospecific hydride transfer of the ProS hydrogen from NADPH to carbon 4 of the mannose sugar) [Menon 1999]; GDP-4-keto-6-deoxy-D-mannose + NADPH -> GDP-6-deoxy-L-galactose + NADP+ (enzyme also utilizes NADH but with lower affinity) [Menon 1999]; GDP-4-keto-6-deoxy-D-mannose + NADPH + H+ -> GDP-L-fucose + NADP+ [Lau 2008]
Cofactors in Escherichia coli: NADH (enzyme has lower affinity for NADH as compared with NADPH) [Menon 1999]; NADPH [Menon 1999, Rizzi 1998, Lau 2008, Li 2017]
Inhibitors (-) in Escherichia coli: GDP (competitive with respect to GDP-4-keto-6-deoxymannose) [Menon 1999]; GDP-fucose (competitive with respect to NADPH and GDP-4-keto-6-deoxymannose) [Menon 1999]; NADP (competitive inhibitor) [Menon 1999]
Ki in Escherichia coli: 0.055 mM for GDP-fucose [Menon 1999]; 0.061 mM for GDP [Menon 1999]; 0.069 mM for NADP+ [Menon 1999]
KM in Escherichia coli: 0.009 mM for NADPH [Menon 1999]; 0.109 mM for NADH [Menon 1999]; Km values for various mutants [Rosano 2000]
kcat in Escherichia coli: values for various mutants [Rosano 2000]
Variants in Escherichia coli: C109A (lower Km than wild-type enzyme) [Rosano 2000]; H179N (lower Km than wild-type enzyme) [Rosano 2000]; K140R (higher Km than wild-type enzyme) [Rosano 2000]; K140S (higher Km than wild-type enzyme) [Rosano 2000]; R187A (lower Km than wild-type enzyme) [Rosano 2000]; S107A (lower Km than wild-type enzyme) [Rosano 2000]; Y136E (no enzymatic activity) [Rosano 2000]; C109S (active site mutant, produces GDP-6-deoxy-D-altrose as its major product (75%) besides GDP-L-fucose (25%) out of GDP-4-keto-6-deoxy-D-mannose) [Lau 2008]; H179Q (the mutant catalyzes isotope exchange into starting material indicates that its active site has not been dramatically perturbed and it is still able to bind substrate and catalyze deprotonation events) [Lau 2008]
Subunits in Escherichia coli: dimer (2 * 34000) [Rizzi 1998]
Molecular weight in Escherichia coli: 40000 Da (SDS-PAGE) [Mattila 2000]; 34000 Da (2 * 34000) [Rizzi 1998]; 35000-36000 Da (SDS-PAGE) [Rosano 2000]
Thermal stability in Escherichia coli: 4 °C (wild type enzyme is stable for several weeks in phosphate buffered saline at concentrations higher than 10 mg/ml, stability of mutants differ from wild type enzyme) [Rosano 2000]
Crystal structure in Escherichia coli: hanging-drop vapor diffusion method, complexed with NADP+ [Rizzi 1998]
Cloning in Escherichia coli: expressed in Saccharomyces cerevisiae [Mattila 2000]; four genes (manB, manC, gmd, and wcaG) cloned from Escherichia coli are expressed in Lactococcus lactis [Li 2017]
Purification in Escherichia coli: homogeneity [Rosano 2000]
Application in Escherichia coli: synthesis (four genes (manB, manC, gmd, and wcaG) cloned from Escherichia coli are expressed in Lactococcus lactis. The one-pot reaction of ManB, ManC, Gmd, and WcaG with mannose-6-P results in the successful production of GDP-L-fucose) [Li 2017]
Names used in Escherichia coli: GDP-4-keto-6-deoxy-D-mannose epimerase/reductase [Lau 2008]; GDP-fucose synthase [Lau 2008]; GFS [Lau 2008]; GMER [Lau 2008]; GDP-4-keto-6-deoxymannose-3,5-epimerase-4-reductase [Li 2017]; wcaG [Li 2017]

Protein in Homo sapiens: studied in [Ohyama 1998, Moriwaki 2007]; gene fx [Zhou 2013]; GFUS (Q13630) [Kizuka 2017, Planas 2018]
Natural substrates and products in Homo sapiens: fucosylation is regulated by complicated mechanisms that involve several factors: fucosyltransferases, GDP-fucose transporter, and GDP-fucose-synthetic enzymes, such as GDP-mannose 4,6-dehydratase, GDP-4-keto-6-deoxy-mannose-3,5-epimerase-4-reductase, and GDP-fucose pyrophosphorylase, fucose metabolism, overview [Moriwaki 2007]; GDP-4-dehydro-alpha-D-rhamnose + NADPH + H+ -> GDP-beta-L-fucose + NADP+ [Kizuka 2017]
Substrates and products in Homo sapiens: GDP-4-keto-6-deoxy-D-mannose + NADPH -> GDP-6-deoxy-L-galactose + NADP+ [Ohyama 1998]; GDP-4-dehydro-6-deoxy-alpha-D-mannose + NADPH + H+ -> GDP-beta-L-fucose + NADP+ (the enzyme synthesizes GDP-L-fucose from its substrate GDP-4-keto-6-deoxy-D-mannose. The reaction involves epimerization at both C-3 and C-5 followed by an NADPH-dependent reduction of the carbonyl at C-4) [Zhou 2013]
Cofactors in Homo sapiens: NADPH [Ohyama 1998]; NADPH (dependent on, binding site structure, overview) [Zhou 2013]
Inhibitors (-) in Homo sapiens: 6-alkynyl-fucose (competitive inhibitor, potently and selectively inhibits the enzyme) [Kizuka 2017]
Function in Homo sapiens: drug target (6-alkynyl-fucose effectively suppresses invasion of hepatoma cells, particularly for Fuc-high hepatoma, suggesting that this fucose analog can be used to suppress cancer metastasis by blocking aberrant fucosylation in cancer cells) [Kizuka 2017]; physiological function (GDP-L-fucose synthase is an CD4+ T cell-specific autoantigen in DRB3*02:02 multiple sclerosis patients) [Planas 2018]
Expression in Homo sapiens: up-regulated (the enzyme is aberrantly upregulated in human hepatoma) [Kizuka 2017]
Localisation in Homo sapiens: cytosol [Moriwaki 2007]
Source tissue in Homo sapiens: hepatocellular carcinoma cell (increased enzyme expression compared with adjacent tissue or the tissue of healthy livers, quantitative RT-PCR expression analysis, overview) [Moriwaki 2007]; liver [Moriwaki 2007]; erythrocyte [Zhou 2013]; hepatoma cell (the enzyme is aberrantly upregulated in human hepatoma) [Kizuka 2017]
Subunits in Homo sapiens: tetramer (two homodimers, each subunit consists of two domains, a Rossmann-fold NADPH-binding motif and a carboxyl terminal domain, quaternary structure and intermolecular contacts, overview) [Zhou 2013]
Crystal structure in Homo sapiens: hanging-drop vapor diffusion method, with and without NADP+ [Ohyama 1998]; purified recombinant enzyme, hanging drop vapor diffusion method, 5 mg/ml protein in 20 mM Tris-HCl, pH 8.0, and 100 mM NaCl, is mixed with well solution containing 100 mM Tris, pH 8.0, 30% PEG monomethyl ether 2000, X-ray diffraction structure determination and analysis at 2.37 A resolution, molecular replacement [Zhou 2013]
Cloning in Homo sapiens: quantitative RT-PCR expression analysis of the enzyme in liver and hepatocarcinomas, overview [Moriwaki 2007]; gene fx, expression of the N-terminally His6-tagged enzyme in Escherichia coli [Zhou 2013]
Purification in Homo sapiens: recombinant N-terminally His6-tagged enzyme from Escherichia coli by nickel affinity chromatography and gel filtration [Zhou 2013]
Names used in Homo sapiens: GDP-4-keto-6-deoxy-mannose-3,5-epimerase-4-reductase [Moriwaki 2007]; FX protein [Zhou 2013]; GDP-4-keto-6-deoxymannose 3,5-epimerase-4-reductase [Kizuka 2017]; GDP-Fuc synthase [Kizuka 2017]; GDP-fucose-synthesizing enzyme FX [Kizuka 2017]; TSTA3 [Kizuka 2017, Planas 2018]

Protein in Mortierella alpina: gmer (D3JU54) [Ren 2010]
Natural substrates and products in Mortierella alpina: GDP-4-dehydro-6-deoxy-alpha-D-mannose + NADPH + H+ -> GDP-beta-L-fucose + NADP+ [Ren 2010]
Substrates and products in Mortierella alpina: GDP-4-dehydro-6-deoxy-alpha-D-mannose + NADH + H+ -> GDP-beta-L-fucose + NAD+ (the enzyme synthesizes GDP-L-fucose from its substrate GDP-4-keto-6-deoxy-D-mannose. The reaction involves epimerization at both C-3 and C-5 followed by an NADPH-dependent reduction of the carbonyl at C-4; product: product identification by capillary electrophoresis, electro-spray ionization-mass spectrometry, and nuclear magnetic resonance spectroscopy) [Ren 2010]; GDP-4-dehydro-6-deoxy-alpha-D-mannose + NADPH + H+ -> GDP-beta-L-fucose + NADP+ (the enzyme synthesizes GDP-L-fucose from its substrate GDP-4-keto-6-deoxy-D-mannose. The reaction involves epimerization at both C-3 and C-5 followed by an NADPH-dependent reduction of the carbonyl at C-4; product: product identification by capillary electrophoresis, electro-spray ionization-mass spectrometry, and nuclear magnetic resonance spectroscopy) [Ren 2010]
Cofactors in Mortierella alpina: both NADH and NADPH may be used as the cofactor by the enzyme, which shows similar affinities to NADH and NADPH, but the Vmax value is higher for NADPH [Ren 2010]; NADH [Ren 2010]; NADPH [Ren 2010]
Metals and ions in Mortierella alpina: Ca2+ (slight activation at 5 mM) [Ren 2010]; Mg2+ (slight activation at 5 mM) [Ren 2010]; no requirement of divalent cations [Ren 2010]
Activators (+) in Mortierella alpina: DTT (2.1fold activation) [Ren 2010]
Inhibitors (-) in Mortierella alpina: Co2+ [Ren 2010]; Cu2+ (complete inhibition at 5 mM) [Ren 2010]; Fe2+ [Ren 2010]; Mn2+ [Ren 2010]
KM in Mortierella alpina: Michaelis-Menten kinetiic modeling [Ren 2010]; 1.025 mM for NADPH (recombinant His-tagged enzyme, pH 8.0, 37°C) [Ren 2010]; 1.047 mM for GDP-4-dehydro-6-deoxy-alpha-D-mannose (recombinant His-tagged enzyme, pH 8.0, 37°C) [Ren 2010]; 1.157 mM for NADH (recombinant His-tagged enzyme, pH 8.0, 37°C) [Ren 2010]
Subunits in Mortierella alpina: x * 40000, recombinant His-tagged enzyme, SDS-PAGE [Ren 2010]
Molecular weight in Mortierella alpina: 40000 Da (x * 40000, recombinant His-tagged enzyme, SDS-PAGE) [Ren 2010]
pH optimum in Mortierella alpina: 7 (recombinant His-tagged enzyme) [Ren 2010]
pH range in Mortierella alpina: 5-11 (activity range) [Ren 2010]
Temperature optimum in Mortierella alpina: 37 °C (recombinant His-tagged enzyme) [Ren 2010]
Temperature range in Mortierella alpina: 15-55 °C (activity range) [Ren 2010]
Cloning in Mortierella alpina: expression of the His-tagged enzyme in Escherichia coli strain BL21 (DE3) [Ren 2010]
Purification in Mortierella alpina: recombinant His-tagged enzyme from Escherichia coli strain BL21 (DE3) by nickel affinity chromatography [Ren 2010]
Names used in Mortierella alpina: GDP-keto-6-deoxymannose 3,5-epimerase/4-reductase [Ren 2010]; GMER [Ren 2010]

Protein in Escherichia coli K-12: gene wcaG [Byun 2007]; studied in [Lau 2008]
Natural substrates and products in Escherichia coli K-12: GDP-4-dehydro-6-deoxy-D-mannose + NADPH <=> GDP-L-fucose + NADP+ (the enzyme is crucial in the biosynthesis of GDP-L-fucose together with GDP-D-mannose-4,6-dehydratase, overview) [Byun 2007]
Substrates and products in Escherichia coli K-12: GDP-4-dehydro-6-deoxy-D-mannose + NADPH <=> GDP-L-fucose + NADP+ [Byun 2007]; GDP-4-keto-6-deoxy-D-mannose + NADPH + H+ -> GDP-L-fucose + NADP+ [Lau 2008]
Cofactors in Escherichia coli K-12: NADP+ [Byun 2007]; NADPH (dependent on) [Byun 2007]; NADPH [Lau 2008]
Activators (+) in Escherichia coli K-12: isopropyl-beta-D-thioglucopyranoside [Byun 2007]
kcat in Escherichia coli K-12: 1 s-1 for GDP-6-deoxy-4-keto-mannose (mutant C109S, isotope [5''-2H]-GDP-6-deoxy-4-keto-mannose) [Lau 2008]; 1 s-1 for GDP-6-deoxy-4-keto-mannose (wild-type, isotope [3''-2H]-GDP-6-deoxy-4-keto-mannose) [Lau 2008]; 1 s-1 for GDP-6-deoxy-4-keto-mannose (wild-type, isotope [5''-2H]-GDP-6-deoxy-4-keto-mannose) [Lau 2008]; 1.5 s-1 for GDP-6-deoxy-4-keto-mannose (mutant C109S, isotope [3''-2H]-GDP-6-deoxy-4-keto-mannose) [Lau 2008]
Variants in Escherichia coli K-12: effective GDP-L-fucose production in recombinant Escherichia coli by expression of GDP-D-mannose-4,6-dehydratase and GDP-4-keto-6-deoxymannose 3,5-epimerase 4-reductase, method optimization at 25°C and 0.1 mM isopropyl-beta-D-thioglucopyranoside, overview [Byun 2007]; C109S (produces GDP-6-deoxy-D-altrose as its major product, thus C-3'' epimerization occurs first and premature reduction of the GDP-4-keto-6-deoxy-D-altrose intermediate becomes competitive with GDP-L-fucose production. Results in the appearance of a kinetic isotope effect when [3''-2H]-GDP-6-deoxy-4-ketomannose is used as a substrate. The mutant catalyzes a rapid wash-in of solvent derived deuterium into the C-5'' position of GDP-fucose in the presence of NADP+) [Lau 2008]; H179Q (is inactive, readily catalyzes the wash-out of deuterium from the C-3'' position of [3''-2H]-GDP-6-deoxy-4-keto-mannose) [Lau 2008]
Storage in Escherichia coli K-12: -80°C, 3 months [Lau 2008]
Cloning in Escherichia coli K-12: gene wcaG, overexpression in strain BL21(DE3) together with GDP-D-mannose-4,6-dehydratase [Byun 2007]; wild-type and mutants introduced into the pT7GFS vector. Plasmid encodes for the expression of GFS bearing N-terminal hexahistidine tags, expressed in Escherichia coli BL21 (DE3) [Lau 2008]
Purification in Escherichia coli K-12: by metal affinity chromatography [Lau 2008]
Names used in Escherichia coli K-12: GDP-4-keto-6-deoxymannose 3, 5-epimerase 4-reductase [Byun 2007]; wcaG [Byun 2007]; GDP-4-keto-6-deoxy-D-mannose epimerase/reductase [Lau 2008]; GDP-fucose synthase [Lau 2008]; GFS [Lau 2008]; GMER [Lau 2008]

Protein in Caenorhabditis elegans: ger-1 (G5EER4) [Rhomberg 2006]
Substrates and products in Caenorhabditis elegans: GDP-4-keto-6-deoxy-D-mannose + NADPH -> GDP-6-deoxy-L-galactose + NADP+ [Rhomberg 2006]
Cofactors in Caenorhabditis elegans: NADPH [Rhomberg 2006]
Molecular weight in Caenorhabditis elegans: 35000 Da (SDS-PAGE) [Rhomberg 2006]
pH range in Caenorhabditis elegans: 8-9 [Rhomberg 2006]
Temperature range in Caenorhabditis elegans: 16-23 °C [Rhomberg 2006]
Cloning in Caenorhabditis elegans: expressed in Escherichia coli [Rhomberg 2006]
Names used in Caenorhabditis elegans: fcl (in bacteria) [Rhomberg 2006]; FX protein (in humans) [Rhomberg 2006]; GDP-keto-6-deoxymannose 3,5-epimerase/4-reductase [Rhomberg 2006]; GDPFuc synthase [Rhomberg 2006]; GER [Rhomberg 2006]; GMER (in Drosophila) [Rhomberg 2006]; P35B tumour rejection antigen (in mice) [Rhomberg 2006]; wcaG (in bacteria) [Rhomberg 2006]

Protein in Drosophila melanogaster: Gmer (Q9W1X8) [Rhomberg 2006]
Substrates and products in Drosophila melanogaster: GDP-4-keto-6-deoxy-D-mannose + NADPH -> GDP-6-deoxy-L-galactose + NADP+ [Rhomberg 2006]
Cofactors in Drosophila melanogaster: NADPH [Rhomberg 2006]
Molecular weight in Drosophila melanogaster: 35000 Da (SDS-PAGE) [Rhomberg 2006]
pH range in Drosophila melanogaster: 5-8 [Rhomberg 2006]
Temperature optimum in Drosophila melanogaster: 30 °C [Rhomberg 2006]
Cloning in Drosophila melanogaster: expressed in Escherichia coli [Rhomberg 2006]
Names used in Drosophila melanogaster: fcl (in bacteria) [Rhomberg 2006]; FX protein (in humans) [Rhomberg 2006]; GDP-keto-6-deoxymannose 3,5-epimerase/4-reductase [Rhomberg 2006]; GDPFuc synthase [Rhomberg 2006]; GER [Rhomberg 2006]; GMER (in Drosophila) [Rhomberg 2006]; P35B tumour rejection antigen (in mice) [Rhomberg 2006]; wcaG (in bacteria) [Rhomberg 2006]

Protein in Sus scrofa: studied in [Chang 1988]
Substrates and products in Sus scrofa: GDP-4-dehydro-6-deoxy-alpha-D-mannose + NADH + H+ <=> GDP-beta-L-fucose + NAD+ [Chang 1988]; GDP-4-keto-6-deoxy-D-mannose + NADPH -> GDP-6-deoxy-L-galactose + NADP+ (enzyme uses NADH as cofactor) [Chang 1988]
Cofactors in Sus scrofa: NADH [Chang 1988]
KM in Sus scrofa: 0.014 mM for GDP-4-keto-6-deoxy-D-mannose [Chang 1988]; 0.023 mM for NADH [Chang 1988]
Specific activity in Sus scrofa: 0.194 µmol/min/mg [Chang 1988]
Source tissue in Sus scrofa: thyroid gland [Chang 1988]
Subunits in Sus scrofa: dimer (two similar subunits) [Chang 1988]
Molecular weight in Sus scrofa: 31500 Da (SDS-PAGE) [Chang 1988]; 63100 Da (gel filtration) [Chang 1988]
pH optimum in Sus scrofa: 6.9 [Chang 1988]
Purification in Sus scrofa: homogeneity [Chang 1988]

Protein in Arabidopsis thaliana: studied in [Bonin 2000]; GER1 (O49213), GER2 (Q9LMU0) (GER1 (O49213): syncytia induced by nematode Heterodera schachtii; GER2 (Q9LMU0): syncytia induced by nematode Heterodera schachtii) [Siddique 2009]
Natural substrates and products in Arabidopsis thaliana: GDP-4-keto-6-deoxy-D-mannose + NADPH -> GDP-6-deoxy-L-galactose + NADP+ (catalyzes the last two steps in the de novo synthesis of L-fucose) [Bonin 2000]
Substrates and products in Arabidopsis thaliana: GDP-4-keto-6-deoxy-D-mannose + NADPH -> GDP-6-deoxy-L-galactose + NADP+ (bifunctional enzyme that exhibits epimerase and reductase activity: 3,5-epimerization to GDP-4-keto-6-deoxy-L-galactose and subsequent NADPH-dependent reduction to GDP-L-fucose) [Bonin 2000]
Cofactors in Arabidopsis thaliana: NADPH [Bonin 2000]
Source tissue in Arabidopsis thaliana: root [Siddique 2009]; seedling [Siddique 2009]
Molecular weight in Arabidopsis thaliana: 35000 Da (SDS-PAGE) [Bonin 2000]; 35500 Da (calculated from amino acid sequence) [Bonin 2000]
Cloning in Arabidopsis thaliana: expression in Agrobacterium tumefaciens [Siddique 2009]
Names used in Arabidopsis thaliana: GDP-4-keto-6-deoxy-mannose-3,5-epimerase-4-reductase [Siddique 2009]

Protein in Helicobacter pylori: NTC 11637 [Jarvinen 2001]; studied in [Wu 2001]
Substrates and products in Helicobacter pylori: GDP-4-keto-6-deoxy-D-mannose + NADPH -> GDP-6-deoxy-L-galactose + NADP+ [Jarvinen 2001, Wu 2001]
Cofactors in Helicobacter pylori: NADPH [Jarvinen 2001, Wu 2001]; NADH (less efficient than with NADPH) [Wu 2001]
KM in Helicobacter pylori: 0.064 mM for GDP-4-keto-6-deoxy-D-mannose [Wu 2001]
kcat in Helicobacter pylori: 0.75 s-1 for GDP-4-keto-6-deoxy-D-mannose [Wu 2001]
Subunits in Helicobacter pylori: dimer (homodimer) [Wu 2001]
Molecular weight in Helicobacter pylori: 35000 Da (SDS-PAGE) [Jarvinen 2001]
pH optimum in Helicobacter pylori: 8 [Wu 2001]
Cloning in Helicobacter pylori: expressed in Saccharomyces cerevisiae [Jarvinen 2001]

Protein in Mus musculus: studied in [Niittymaki 2006]
Substrates and products in Mus musculus: GDP-4-keto-6-deoxy-D-mannose + NADPH -> GDP-6-deoxy-L-galactose + NADP+ [Niittymaki 2006]
Cofactors in Mus musculus: NADPH [Niittymaki 2006]
Source tissue in Mus musculus: endothelial cell [Niittymaki 2006]; lymphocytic leukemia cell [Niittymaki 2006]; macrophage [Niittymaki 2006]
Cloning in Mus musculus: expressed in Escherichia coli [Niittymaki 2006]
Names used in Mus musculus: GDP-4-keto-6-deoxy-D-mannose-3,5-epimerase-4-reductase (FX) [Niittymaki 2006]; GDP-D-mannose-4,6-dehydratase (GMD) [Niittymaki 2006]

Protein in Rattus norvegicus: studied in [Niittymaki 2006]
Substrates and products in Rattus norvegicus: GDP-4-keto-6-deoxy-D-mannose + NADPH -> GDP-6-deoxy-L-galactose + NADP+ [Niittymaki 2006]
Cofactors in Rattus norvegicus: NADPH [Niittymaki 2006]
Source tissue in Rattus norvegicus: kidney [Niittymaki 2006]
Cloning in Rattus norvegicus: expressed in Escherichia coli [Niittymaki 2006]
Names used in Rattus norvegicus: GDP-4-keto-6-deoxy-D-mannose-3,5-epimerase-4-reductase (FX) [Niittymaki 2006]; GDP-D-mannose-4,6-dehydratase (GMD) [Niittymaki 2006]

Protein in Plasmodium falciparum: PF3D7_1014000 (A0A143ZXB3) [Sanz 2013]
Substrates and products in Plasmodium falciparum: GDP-4-dehydro-alpha-D-rhamnose + NADPH + H+ -> GDP-beta-L-fucose + NADP+ [Sanz 2013]
Expression in Plasmodium falciparum: expressed during Plasmodium falciparum intraerythrocytic life cycle [Sanz 2013]
Localisation in Plasmodium falciparum: cytosol [Sanz 2013]
Cloning in Plasmodium falciparum: expression in Escherichia coli [Sanz 2013]
Names used in Plasmodium falciparum: PF3D7_1014000 [Sanz 2013]

Protein in Mycobacterium tuberculosis: studied in [Malaga 2008]
Natural substrates and products in Mycobacterium tuberculosis: GDP-4-dehydro-6-deoxy-D-mannose + NADPH <=> GDP-L-fucose + NADP+ (the enzyme is required for the formation of activated L-fucose) [Malaga 2008]
Substrates and products in Mycobacterium tuberculosis: GDP-4-dehydro-6-deoxy-D-mannose + NADPH <=> GDP-L-fucose + NADP+ [Malaga 2008]
Cloning in Mycobacterium tuberculosis: DNA and amino acid sequence determination and analysis, enzyme expression in Mycobacterium bovis leads to restoration of wild-type phenotype producing triglycosylated phenolic glycolipids instead of monoglycosylated as in the mutant, mass spectrometric lipid spectrum analysis, overview [Malaga 2008]
Names used in Mycobacterium tuberculosis: GDP-4-keto-6-deoxy-D-mannose-3,5-epimerase/reductase [Malaga 2008]

Protein in Helicobacter pylori NTC 11637: NTC 11637 [Jarvinen 2001]
Substrates and products in Helicobacter pylori NTC 11637: GDP-4-keto-6-deoxy-D-mannose + NADPH -> GDP-6-deoxy-L-galactose + NADP+ [Jarvinen 2001]

Protein in Escherichia coli K12: fcl (P32055) [Li 2017]
Natural substrates and products in Escherichia coli K12: GDP-4-dehydro-alpha-D-rhamnose + NADPH + H+ -> GDP-beta-L-fucose + NADP+ [Li 2017]

Protein in no activity in Mycobacterium bovis: due to a natural mutation deleting the gene encoding the enzyme [Malaga 2008]

References:
[Bonin 2000] Bonin, C.P.; Reiter, W.D. A bifunctional epimerase-reductase acts downstream of the MUR1 gene product and completes the de novo synthesis of GDP-L-fucose in Arabidopsis (2000), Plant J., 21, 445-454.
[Chang 1988] Chang, S.; Duerr, B.; Serif, G. An epimerase-reductase in L-fucose synthesis (1988), J. Biol. Chem., 263, 1693-1697.
[Jarvinen 2001] Jarvinen, N.; Maki, M.; Rabina, J.; Roos, C.; Mattila, P.; Renkonen, R. Cloning and expression of Helicobacter pylori GDP-L-fucose synthesizing enzymes (GMD and GMER) in Saccharomyces cerevisiae (2001), Eur. J. Biochem., 268, 6458-6464.
[Mattila 2000] Mattila, P.; Rabina, J.; Hortling, S.; Helin, J.; Renkonen, R. Functional expression of Escherichia coli enzymes synthesizing GDP-L-fucose from inherent GDP-D-mannose in Saccharomyces cerevisiae (2000), Glycobiology, 10, 1041-1047.
[Menon 1999] Menon, S.; Stahl, M.; Kumar, R.; Xu, G.Y.; Sullivan, F. Stereochemical course and steady state mechanism of the reaction catalyzed by the GDP-fucose synthetase from Escherichia coli (1999), J. Biol. Chem., 274, 26743-26750.
[Ohyama 1998] Ohyama, C.; Smith, P.L.; Angata, K.; Fukuda, M.N.; Lowe, J.B.; Fukuda, M. Molecular cloning and expression of GDP-D-mannose-4,6-dehydratase, a key enzyme for fucose metabolism defective in Lec13 cells (1998), J. Biol. Chem., 273, 14582-14587.
[Rizzi 1998] Rizzi, M.; Tonetti, M.; Vigevani, P.; Sturla, L.; Bisso, A.; De Flora, A.; Bordo, D.; Bolognesi, M. GDP-4-keto-6-deoxy-D-mannose epimerase/reductase from Escherichia coli, a key enzyme in the biosynthesis of GDP-L-fucose, displays the structural characteristics of the RED protein homology superfamily (1998), Structure, 6, 1453-1465.
[Rosano 2000] Rosano, C.; Bisso, A.; Izzo, G.; Tonetti, M.; Sturla, L.; De Flora, A.; Bolognesi, M. Probing the catalytic mechanism of GDP-4-keto-6-deoxy-D-mannose epimerase/reductase by kinetic and crystallographic characterization of site-specific mutants (2000), J. Mol. Biol., 303, 77-91.
[Wu 2001] Wu, B.; Zhang, Y.; Wang, P.G. Identification and characterization of GDP-D-mannose 4,6-dehydratase and GDP-L-fucose synthetase in a GDP-L-fucose biosynthetic gene cluster from Helicobacter pylori (2001), Biochem. Biophys. Res. Commun., 285, 364-371.
[Niittymaki 2006] Niittymaki, J.; Mattila, P.; Renkonen, R. Differential gene expression of GDP-L-fucose-synthesizing enzymes, GDP-fucose transporter and fucosyltransferase VII (2006), APMIS, 114, 539-548.
[Rhomberg 2006] Rhomberg, S.; Fuchsluger, C.; Rendi?, D.; Paschinger, K.; Jantsch, V.; Kosma, P.; Wilson, I.B. Reconstitution in vitro of the GDP-fucose biosynthetic pathways of Caenorhabditis elegans and Drosophila melanogaster (2006), FEBS J., 273, 2244-2256.
[Moriwaki 2007] Moriwaki, K.; Noda, K.; Nakagawa, T.; Asahi, M.; Yoshihara, H.; Taniguchi, N.; Hayashi, N.; Miyoshi, E. A high expression of GDP-fucose transporter in hepatocellular carcinoma is a key factor for increases in fucosylation (2007), Glycobiology, 17, 1311-1320.
[Byun 2007] Byun, S.G.; Kim, M.D.; Lee, W.H.; Lee, K.J.; Han, N.S.; Seo, J.H. Production of GDP-L-fucose, L-fucose donor for fucosyloligosaccharide synthesis, in recombinant Escherichia coli (2007), Appl. Microbiol. Biotechnol., 74, 768-775.
[Malaga 2008] Malaga, W.; Constant, P.; Euphrasie, D.; Cataldi, A.; Daffe, M.; Reyrat, J.M.; Guilhot, C. Deciphering the genetic bases of the structural diversity of phenolic glycolipids in strains of the Mycobacterium tuberculosis complex (2008), J. Biol. Chem., 283, 15177-15184.
[Lau 2008] Lau, S.T.; Tanner, M.E. Mechanism and active site residues of GDP-fucose synthase (2008), J. Am. Chem. Soc., 130, 17593-17602.
[Siddique 2009] Siddique, S.; Endres, S.; Atkins, J.M.; Szakasits, D.; Wieczorek, K.; Hofmann, J.; Blaukopf, C.; Urwin, P.E.; Tenhaken, R.; Grundler, F.M.; Kreil, D.P.; Bohlmann, H. Myo-inositol oxygenase genes are involved in the development of syncytia induced by Heterodera schachtii in Arabidopsis roots (2009), New Phytol., 184, 457-472.
[Ren 2010] Ren, Y.; Perepelov, A.V.; Wang, H.; Zhang, H.; Knirel, Y.A.; Wang, L.; Chen, W. Biochemical characterization of GDP-L-fucose de novo synthesis pathway in fungus Mortierella alpina (2010), Biochem. Biophys. Res. Commun., 391, 1663-1669.
[Zhou 2013] Zhou, H.; Sun, L.; Li, J.; Xu, C.; Yu, F.; Liu, Y.; Ji, C.; He, J. The crystal structure of human GDP-L-fucose synthase (2013), Acta Biochim. Biophys. Sin. (Shanghai), 45, 720-725.
[Sanz 2013] Sanz, S.; Bandini, G.; Ospina, D.; Bernabeu, M.; Marino, K.; Fernandez-Becerra, C.; Izquierdo, L. Biosynthesis of GDP-fucose and other sugar nucleotides in the blood stages of Plasmodium falciparum (2013), J. Biol. Chem., 288, 16506-16517.
[Kizuka 2017] Kizuka, Y.; Nakano, M.; Yamaguchi, Y.; Nakajima, K.; Oka, R.; Sato, K.; Ren, C.T.; Hsu, T.L.; Wong, C.H.; Taniguchi, N. An alkynyl-fucose halts hepatoma cell migration and invasion by inhibiting GDP-fucose-synthesizing enzyme FX, TSTA3 (2017), Cell Chem. Biol., 24, 1467-1478 .
[Li 2017] Li, L.; Kim, S.; Heo, J.; Kim, T.; Seo, J.; Han, N. One-pot synthesis of GDP-L-fucose by a four-enzyme cascade expressed in Lactococcus lactis (2017), J. Biotechnol., 264, 1-7 .
[Planas 2018] Planas, R.; Santos, R.; Tomas-Ojer, P.; Cruciani, C.; Lutterotti, A.; Faigle, W.; Schaeren-Wiemers, N.; Espejo, C.; Eixarch, H.; Pinilla, C.; Martin, R.; Sospedra, M. GDP-L-fucose synthase is a CD4+ T cell-specific autoantigen in DRB3*02 02 patients with multiple sclerosis (2018), Sci. Transl. Med., 10, eaat4301 .